MNXR176673: RXN-13354.c

Reaction: a metarhodopsin II (MNXM12240) + hn (MNXM162292) = a rhodopsin (MNXM734353)
Not balanced or not checked.
Compounds:
- a metarhodopsin II (MNXM12240; metacycM:Metarhodopsins-II), C26H38N2O2*2, charge 0, SMILES [*]N[C@@H](CCCC/N=C/C=C(C)/C=C/C=C(C)/C=C/C1=C(C)CCCC1(C)C)C(=O)O[*]
- hn (MNXM162292; keggC:C00205)
- a rhodopsin (MNXM734353; metacycM:Rhodopsins), C26H38N2O2*2, charge 0, SMILES [*]N[C@@H](CCCC/N=C/C=C(C)/C=C\C=C(C)\C=C\C1=C(C)CCCC1(C)C)C(=O)O[*]

The same reaction in each source database:
- ModelSEED rxn23612 (RXN-13354.c): hn + Metarhodopsins-II = Rhodopsins
